Regulon: L20_leader regulon
Species: Clostridium botulinum A str. ATCC 3502
Database: RegPrecise 3
Biological process: Ribosome biogenesis
Regulator family: RF00558
Regulog: L20_leader - Clostridiaceae
Regulator type: RNA regulatory element
Size: 3 genes in 1 operons
Method: comparative genomics reconstruction; positions are relative to the first gene's start codon

Regulated operons:
Operon infC-rpmI-rplT
  Element: TTTATGTAAGTAGAA... at -162 (score 54.1)
  infC (CBO3137): Translation initiation factor 3
  rpmI (CBO3136): LSU ribosomal protein L35p
  rplT (CBO3135): LSU ribosomal protein L20p
